Glutamine catabolic process 2 (Mouse)
Organism: Mus musculus
Type: Gene Ontology causal activity model
Gene products: Gls, Oat, Slc38a1

Activities:
1. L-glutamine transmembrane transporter activity, enabled by Slc38a1 [direct assay: PMID 11325958]
   L-glutamine zwitterion => L-glutamine zwitterion
   occurs in: plasma membrane [PMID 11325958]
   is causally upstream of step 2 (Gls glutaminase activity)
2. glutaminase activity, enabled by Gls [direct assay, mutant phenotype: PMID 16641247, PMID 22228304, PMID 9170104]
   water + L-glutamine zwitterion => ammonium + L-glutamate(1-)
   occurs in: mitochondrial matrix [PMID 22228304]
   part of: L-glutamine catabolic process (primary input L-glutamine zwitterion) [PMID 16641247]
   small-molecule activator (+): hydrogenphosphate [PMID 22228304]
   provides input for step 3 (Oat L-ornithine transaminase activity)
3. L-ornithine transaminase activity, enabled by Oat [mutant phenotype: PMID 7550347]
   L-glutamate(1-) + L-glutamic 5-semialdehyde zwitterion => 2-oxoglutarate(2-) + L-ornithinium(1+)
   occurs in: mitochondrial matrix [PMID 9873834]
   part of: L-glutamate catabolic process (part of L-glutamine catabolic process (primary input L-glutamine zwitterion)) [PMID 7550347]